Neuronal acetylcholine receptor subunit alpha-3 (gene CHRNA3, UniProt P32297, HMDBP12047, locus 15q24)

Organism: Homo sapiens
General function: Involved in acetylcholine receptor activity
Specific function: After binding acetylcholine, the AChR responds by an extensive change in conformation that affects all subunits and leads to opening of an ion-conducting channel across the plasma membrane

Associated metabolites:
Ethanol (PMID 23641218, 19270242)

Pathways:
Nicotine Action Pathway (SMP00431); Nicotine Metabolism Pathway (SMP00628)